Pathway: (R)-pantothenate biosynthesis
Organism: Marinobacter nauticus (strain ATCC 700491 / DSM 11845 / VT8) (Marinobacter aquaeolei)

Class: Cofactor biosynthesis

Sub-pathway: (R)-pantoate from 3-methyl-2-oxobutanoate
Step 1 of 2: 3-methyl-2-oxobutanoate hydroxymethyltransferase, gene panB (Maqu_0667), UniProt A1TYE6, EC 2.1.2.11
  (6R)-5,10-methylene-5,6,7,8-tetrahydrofolate + 3-methyl-2-oxobutanoate + H2O = 2-dehydropantoate + (6S)-5,6,7,8-tetrahydrofolate [RHEA:11824]
  Cofactors: Mg(2+)
  Location: Cytoplasm
  Function: Catalyzes the reversible reaction in which hydroxymethyl group from 5,10-methylenetetrahydrofolate is transferred onto alpha-ketoisovalerate to form ketopantoate.
  Evidence for the pathway: by sequence model

Sub-pathway: (R)-pantothenate from (R)-pantoate and beta-alanine
Step 1 of 1: Pantothenate synthetase, gene panC (Maqu_0666), UniProt A1TYE5, EC 6.3.2.1
  (R)-pantoate + beta-alanine + ATP = (R)-pantothenate + AMP + diphosphate + H(+) [RHEA:10912]
  Location: Cytoplasm
  Function: Catalyzes the condensation of pantoate with beta-alanine in an ATP-dependent reaction via a pantoyl-adenylate intermediate.
  Evidence for the pathway: by sequence model
